ERBB3 (Homo sapiens): relations recorded in NCI Pathway Interaction Database
The pairs below are inferred automatically from reactions and complexes. Any citations are for those, not for the pair itself.

ERBB3 catalyses a step that precedes the step catalysed by SLC24A1 [PMID 1313429, 1708307, 3919143, 7683662, 7750573, 8125934 and 34 more]; SLC24A2 [PMID 1313429, 1708307, 3919143, 7683662, 7750573, 8125934 and 34 more].
ERBB3 changes the state of AKT1 [PMID 1374684, 1381348, 2466336, 2833705, 7543144, 7624799 and 134 more].
ERBB3 controls phosphorylation of AKT1 [PMID 8524413, 8617294, 8978681, 9065430, 9108028, 9109420 and 12 more].
ERBB3 controls transport of AKT1 [PMID 8524413, 8617294, 8978681, 9065430, 9108028, 9109420 and 12 more].